indium trichloride
Mus musculus, Comparative Toxicogenomics Database, MeSH C020758

Effects on cell and tissue processes:
- Cytochalasin D inhibits the reaction [indium trichloride results in decreased cell growth], in Macrophages, Alveolar (PMID 29484482)
- indium trichloride results in decreased cell growth, in Macrophages, Alveolar (PMID 29484482)
- indium trichloride results in decreased cell growth, in Extracellular Fluid, Macrophages (PMID 29484482)
- TFRC protein affects the reaction [indium trichloride results in decreased cell growth], in Macrophages, Alveolar (PMID 29484482)
- indium trichloride results in increased positive regulation of cell death, in Macrophages, Cell Line (PMID 25527823)
- indium trichloride results in increased positive regulation of cell death, in Lung, Epithelial Cells (PMID 25527823)
